# malonyl-CoA:1-methylpyrrolinium malonyltransferase
KEGG reaction R12915

Equation:
1-Methylpyrrolinium + 2 Malonyl-CoA + H2O <=> 4-(1-Methyl-2-pyrrolidinyl)-3-oxobutanoate + 2 CoA + 2 CO2 + H+

Compounds:
  H2O (C00001, H2O)
  CoA (C00010, C21H36N7O16P3S)
  CO2 (C00011, CO2)
  H+ (C00080, H)
  Malonyl-CoA (C00083, C24H38N7O19P3S)
  1-Methylpyrrolinium (C06178, C5H10N)
  4-(1-Methyl-2-pyrrolidinyl)-3-oxobutanoate (C22421, C9H15NO3)

Enzymes:
  chalcone synthase (EC 2.3.1.74)

Orthologs:
  chalcone synthase (CHS, K00660): Arabidopsis TT4
